Ortholog: diguanylate cyclase
KEGG ortholog K20960
EC: 2.7.7.65

Pathways
* Biofilm formation - Vibrio cholerae (map05111)

Functional classification
* Enzymes > 2. Transferases > 2.7  Transferring phosphorus-containing groups > 2.7.7  Nucleotidyltransferases > 2.7.7.65  diguanylate cyclase

Cross-references
* COG: COG2199 COG2202
* GO: 0052621 0000155

References
* Hammer BK and Bassler BL. Regulatory small RNAs circumvent the conventional quorum sensing pathway in pandemic Vibrio cholerae. Proc Natl Acad Sci U S A 104:11145-9 (2007) doi:10.1073/pnas.0703860104
